Pathway figure: Molecular mechanisms involved in PAC1R mediated neurotrophic effect
Paper: Protective Effects of Pituitary Adenylate Cyclase-Activating Polypeptide and Vasoactive Intestinal Peptide Against Cognitive Decline in Neurodegenerative Diseases. Irene Solés-Tarrés, et al. Front Cell Neurosci. 2020;14:221. PMC7380167, F3

Caption: Schematic representation of the molecular mechanisms involved in PAC1R mediated neurotrophic effect. The stimulation of PAC1R by PACAP activates the protein kinase A (PKA) signaling pathway, which can potentiate N-methyl-D-aspartate (NMDA) receptors and/or induce downstream the phosphorylation of extracellular signal-regulated kinase (ERK). In both cases, CAMP response element-binding protein (CREB) is activated and enhances brain-derived neurotrophic factor (BDNF) transcription. Increased BDNF protein levels activate the TrkB receptor, which can also be potentiated by PKA. Finally, TrkB associated trophic signaling pathways promote neuronal survival, differentiation, and synaptic plasticity.
